st6gal1 (ZFIN:ZDB-GENE-060322-3)
Organism: Danio rerio
Type: Gene Ontology causal activity model

Annotated activities:
- st6gal1 has beta-galactoside alpha-2,6-sialyltransferase activity [sequence similarity: PMID 15843597]